Target: TRIM71
Organism: Homo sapiens
Identifier: Q2Q1W2
Protein name: E3 ubiquitin-protein ligase TRIM71

Regulation collected from pathway and interaction resources:
1. BIRC6+RPS27A complex activates TRIM71 [SIGNOR; PMID 34199813]
2. BIRC6+UBA52 complex activates TRIM71 [SIGNOR; PMID 34199813]
3. BIRC6+UBB complex activates TRIM71 [SIGNOR; PMID 34199813]
4. BIRC6+UBC complex activates TRIM71 [SIGNOR; PMID 34199813]
5. PRKACA (cAMP-dependent protein kinase catalytic subunit alpha) activates TRIM71 [PhosphoSite, SIGNOR; PMID 31160797]
6. RPS27A+UBE2A complex activates TRIM71 [SIGNOR; PMID 34199813]
7. RPS27A+UBE2B complex activates TRIM71 [SIGNOR; PMID 34199813]
8. RPS27A+UBE2C complex activates TRIM71 [SIGNOR; PMID 34199813]
9. RPS27A+UBE2D1 complex activates TRIM71 [SIGNOR; PMID 34199813]
10. RPS27A+UBE2D2 complex activates TRIM71 [SIGNOR; PMID 34199813]
11. RPS27A+UBE2D3 complex activates TRIM71 [SIGNOR; PMID 34199813]
12. RPS27A+UBE2D4 complex activates TRIM71 [SIGNOR; PMID 34199813]
13. RPS27A+UBE2E1 complex activates TRIM71 [SIGNOR; PMID 34199813]
14. RPS27A+UBE2E2 complex activates TRIM71 [SIGNOR; PMID 34199813]
15. RPS27A+UBE2E3 complex activates TRIM71 [SIGNOR; PMID 34199813]
16. RPS27A+UBE2G1 complex activates TRIM71 [SIGNOR; PMID 34199813]
17. RPS27A+UBE2G2 complex activates TRIM71 [SIGNOR; PMID 34199813]
18. RPS27A+UBE2H complex activates TRIM71 [SIGNOR; PMID 34199813]
19. RPS27A+UBE2I complex activates TRIM71 [SIGNOR; PMID 34199813]
20. RPS27A+UBE2J1 complex activates TRIM71 [SIGNOR; PMID 34199813]
21. RPS27A+UBE2J2 complex activates TRIM71 [SIGNOR; PMID 34199813]
22. RPS27A+UBE2K complex activates TRIM71 [SIGNOR; PMID 34199813]
23. RPS27A+UBE2L3 complex activates TRIM71 [SIGNOR; PMID 34199813]
24. RPS27A+UBE2L5 complex activates TRIM71 [SIGNOR; PMID 34199813]
25. RPS27A+UBE2L6 complex activates TRIM71 [SIGNOR; PMID 34199813]
26. RPS27A+UBE2M complex activates TRIM71 [SIGNOR; PMID 34199813]
27. RPS27A+UBE2N complex activates TRIM71 [SIGNOR; PMID 34199813]
28. RPS27A+UBE2NL complex activates TRIM71 [SIGNOR; PMID 34199813]
29. RPS27A+UBE2Q1 complex activates TRIM71 [SIGNOR; PMID 34199813]
30. RPS27A+UBE2Q2 complex activates TRIM71 [SIGNOR; PMID 34199813]
31. RPS27A+UBE2R2 complex activates TRIM71 [SIGNOR; PMID 34199813]
32. RPS27A+UBE2S complex activates TRIM71 [SIGNOR; PMID 34199813]
33. RPS27A+UBE2T complex activates TRIM71 [SIGNOR; PMID 34199813]
34. RPS27A+UBE2U complex activates TRIM71 [SIGNOR; PMID 34199813]
35. RPS27A+UBE2V1 complex activates TRIM71 [SIGNOR; PMID 34199813]
36. RPS27A+UBE2V2 complex activates TRIM71 [SIGNOR; PMID 34199813]
37. RPS27A+UBE2W complex activates TRIM71 [SIGNOR; PMID 34199813]
38. RPS27A+UBE2Z complex activates TRIM71 [SIGNOR; PMID 34199813]
39. UBA52+UBE2A complex activates TRIM71 [SIGNOR; PMID 34199813]
40. UBA52+UBE2B complex activates TRIM71 [SIGNOR; PMID 34199813]
41. UBA52+UBE2C complex activates TRIM71 [SIGNOR; PMID 34199813]
42. UBA52+UBE2D1 complex activates TRIM71 [SIGNOR; PMID 34199813]
43. UBA52+UBE2D2 complex activates TRIM71 [SIGNOR; PMID 34199813]
44. UBA52+UBE2D3 complex activates TRIM71 [SIGNOR; PMID 34199813]
45. UBA52+UBE2D4 complex activates TRIM71 [SIGNOR; PMID 34199813]
46. UBA52+UBE2E1 complex activates TRIM71 [SIGNOR; PMID 34199813]
47. UBA52+UBE2E2 complex activates TRIM71 [SIGNOR; PMID 34199813]
48. UBA52+UBE2E3 complex activates TRIM71 [SIGNOR; PMID 34199813]
49. UBA52+UBE2G1 complex activates TRIM71 [SIGNOR; PMID 34199813]
50. UBA52+UBE2G2 complex activates TRIM71 [SIGNOR; PMID 34199813]
51. UBA52+UBE2H complex activates TRIM71 [SIGNOR; PMID 34199813]
52. UBA52+UBE2I complex activates TRIM71 [SIGNOR; PMID 34199813]
53. UBA52+UBE2J1 complex activates TRIM71 [SIGNOR; PMID 34199813]
54. UBA52+UBE2J2 complex activates TRIM71 [SIGNOR; PMID 34199813]
55. UBA52+UBE2K complex activates TRIM71 [SIGNOR; PMID 34199813]
56. UBA52+UBE2L3 complex activates TRIM71 [SIGNOR; PMID 34199813]
57. UBA52+UBE2L5 complex activates TRIM71 [SIGNOR; PMID 34199813]
58. UBA52+UBE2L6 complex activates TRIM71 [SIGNOR; PMID 34199813]
59. UBA52+UBE2M complex activates TRIM71 [SIGNOR; PMID 34199813]
60. UBA52+UBE2N complex activates TRIM71 [SIGNOR; PMID 34199813]
61. UBA52+UBE2NL complex activates TRIM71 [SIGNOR; PMID 34199813]
62. UBA52+UBE2Q1 complex activates TRIM71 [SIGNOR; PMID 34199813]
63. UBA52+UBE2Q2 complex activates TRIM71 [SIGNOR; PMID 34199813]
64. UBA52+UBE2R2 complex activates TRIM71 [SIGNOR; PMID 34199813]
65. UBA52+UBE2S complex activates TRIM71 [SIGNOR; PMID 34199813]
66. UBA52+UBE2T complex activates TRIM71 [SIGNOR; PMID 34199813]
67. UBA52+UBE2U complex activates TRIM71 [SIGNOR; PMID 34199813]
68. UBA52+UBE2V1 complex activates TRIM71 [SIGNOR; PMID 34199813]
69. UBA52+UBE2V2 complex activates TRIM71 [SIGNOR; PMID 34199813]
70. UBA52+UBE2W complex activates TRIM71 [SIGNOR; PMID 34199813]
71. UBA52+UBE2Z complex activates TRIM71 [SIGNOR; PMID 34199813]
72. UBB+UBE2A complex activates TRIM71 [SIGNOR; PMID 34199813]
73. UBB+UBE2B complex activates TRIM71 [SIGNOR; PMID 34199813]
74. UBB+UBE2C complex activates TRIM71 [SIGNOR; PMID 34199813]
75. UBB+UBE2D1 complex activates TRIM71 [SIGNOR; PMID 34199813]
76. UBB+UBE2D2 complex activates TRIM71 [SIGNOR; PMID 34199813]
77. UBB+UBE2D3 complex activates TRIM71 [SIGNOR; PMID 34199813]
78. UBB+UBE2D4 complex activates TRIM71 [SIGNOR; PMID 34199813]
79. UBB+UBE2E1 complex activates TRIM71 [SIGNOR; PMID 34199813]
80. UBB+UBE2E2 complex activates TRIM71 [SIGNOR; PMID 34199813]
81. UBB+UBE2E3 complex activates TRIM71 [SIGNOR; PMID 34199813]
82. UBB+UBE2G1 complex activates TRIM71 [SIGNOR; PMID 34199813]
83. UBB+UBE2G2 complex activates TRIM71 [SIGNOR; PMID 34199813]
84. UBB+UBE2H complex activates TRIM71 [SIGNOR; PMID 34199813]
85. UBB+UBE2I complex activates TRIM71 [SIGNOR; PMID 34199813]
86. UBB+UBE2J1 complex activates TRIM71 [SIGNOR; PMID 34199813]
87. UBB+UBE2J2 complex activates TRIM71 [SIGNOR; PMID 34199813]
88. UBB+UBE2K complex activates TRIM71 [SIGNOR; PMID 34199813]
89. UBB+UBE2L3 complex activates TRIM71 [SIGNOR; PMID 34199813]
90. UBB+UBE2L5 complex activates TRIM71 [SIGNOR; PMID 34199813]
91. UBB+UBE2L6 complex activates TRIM71 [SIGNOR; PMID 34199813]
92. UBB+UBE2M complex activates TRIM71 [SIGNOR; PMID 34199813]
93. UBB+UBE2N complex activates TRIM71 [SIGNOR; PMID 34199813]
94. UBB+UBE2NL complex activates TRIM71 [SIGNOR; PMID 34199813]
95. UBB+UBE2Q1 complex activates TRIM71 [SIGNOR; PMID 34199813]
96. UBB+UBE2Q2 complex activates TRIM71 [SIGNOR; PMID 34199813]
97. UBB+UBE2R2 complex activates TRIM71 [SIGNOR; PMID 34199813]
98. UBB+UBE2S complex activates TRIM71 [SIGNOR; PMID 34199813]
99. UBB+UBE2T complex activates TRIM71 [SIGNOR; PMID 34199813]
100. UBB+UBE2U complex activates TRIM71 [SIGNOR; PMID 34199813]
101. UBB+UBE2V1 complex activates TRIM71 [SIGNOR; PMID 34199813]
102. UBB+UBE2V2 complex activates TRIM71 [SIGNOR; PMID 34199813]
103. UBB+UBE2W complex activates TRIM71 [SIGNOR; PMID 34199813]
104. UBB+UBE2Z complex activates TRIM71 [SIGNOR; PMID 34199813]
105. UBC+UBE2A complex activates TRIM71 [SIGNOR; PMID 34199813]
106. UBC+UBE2B complex activates TRIM71 [SIGNOR; PMID 34199813]
107. UBC+UBE2C complex activates TRIM71 [SIGNOR; PMID 34199813]
108. UBC+UBE2D1 complex activates TRIM71 [SIGNOR; PMID 34199813]
109. UBC+UBE2D2 complex activates TRIM71 [SIGNOR; PMID 34199813]
110. UBC+UBE2D3 complex activates TRIM71 [SIGNOR; PMID 34199813]
111. UBC+UBE2D4 complex activates TRIM71 [SIGNOR; PMID 34199813]
112. UBC+UBE2E1 complex activates TRIM71 [SIGNOR; PMID 34199813]
113. UBC+UBE2E2 complex activates TRIM71 [SIGNOR; PMID 34199813]
114. UBC+UBE2E3 complex activates TRIM71 [SIGNOR; PMID 34199813]
115. UBC+UBE2G1 complex activates TRIM71 [SIGNOR; PMID 34199813]
116. UBC+UBE2G2 complex activates TRIM71 [SIGNOR; PMID 34199813]
117. UBC+UBE2H complex activates TRIM71 [SIGNOR; PMID 34199813]
118. UBC+UBE2I complex activates TRIM71 [SIGNOR; PMID 34199813]
119. UBC+UBE2J1 complex activates TRIM71 [SIGNOR; PMID 34199813]
120. UBC+UBE2J2 complex activates TRIM71 [SIGNOR; PMID 34199813]
121. UBC+UBE2K complex activates TRIM71 [SIGNOR; PMID 34199813]
122. UBC+UBE2L3 complex activates TRIM71 [SIGNOR; PMID 34199813]
123. UBC+UBE2L5 complex activates TRIM71 [SIGNOR; PMID 34199813]
124. UBC+UBE2L6 complex activates TRIM71 [SIGNOR; PMID 34199813]
125. UBC+UBE2M complex activates TRIM71 [SIGNOR; PMID 34199813]
126. UBC+UBE2N complex activates TRIM71 [SIGNOR; PMID 34199813]
127. UBC+UBE2NL complex activates TRIM71 [SIGNOR; PMID 34199813]
128. UBC+UBE2Q1 complex activates TRIM71 [SIGNOR; PMID 34199813]
129. UBC+UBE2Q2 complex activates TRIM71 [SIGNOR; PMID 34199813]
130. UBC+UBE2R2 complex activates TRIM71 [SIGNOR; PMID 34199813]
131. UBC+UBE2S complex activates TRIM71 [SIGNOR; PMID 34199813]
132. UBC+UBE2T complex activates TRIM71 [SIGNOR; PMID 34199813]
133. UBC+UBE2U complex activates TRIM71 [SIGNOR; PMID 34199813]
134. UBC+UBE2V1 complex activates TRIM71 [SIGNOR; PMID 34199813]
135. UBC+UBE2V2 complex activates TRIM71 [SIGNOR; PMID 34199813]
136. UBC+UBE2W complex activates TRIM71 [SIGNOR; PMID 34199813]
137. UBC+UBE2Z complex activates TRIM71 [SIGNOR; PMID 34199813]
138. AR (Androgen receptor) regulates transcription of TRIM71 [HTRIdb; PMID 20610535]
139. POU5F1+SOX17 complex induces transcription of TRIM71 [SIGNOR; PMID 31583686]
140. POU5F1+SOX2 complex induces transcription of TRIM71 [SIGNOR; PMID 31583686]
141. hsa-let-7a targets the mRNA of TRIM71 [miRTarBase, miRecords; PMID 17890240, 18829576]
142. hsa-let-7c-3p targets the mRNA of TRIM71 [miRecords; PMID 17890240]
143. hsa-let-7c-5p targets the mRNA of TRIM71 [miRTarBase, miRecords; PMID 17890240]
144. Phosphorylation at Ser3 by PRKACA [PhosphoSite]

Intercellular roles and location: intracellular